Organism: Rhodospirillum rubrum (strain ATCC 11170 / ATH 1.1.1 / DSM 467 / LMG 4362 / NCIMB 8255 / S1)

Sub-pathway: lipid IV(A) from (3R)-3-hydroxytetradecanoyl-[acyl-carrier-protein] and UDP-N-acetyl-alpha-D-glucosamine
Step 6 of 6: Tetraacyldisaccharide 4'-kinase, gene lpxK (Rru_A0582), UniProt Q2RWV9, EC 2.7.1.130
  a lipid A disaccharide + ATP = a lipid IVA + ADP + H(+) [RHEA:67840]
  Function: Transfers the gamma-phosphate of ATP to the 4'-position of a tetraacyldisaccharide 1-phosphate intermediate (termed DS-1-P) to form tetraacyldisaccharide 1,4'-bis-phosphate (lipid IVA).
  Evidence for the pathway: by sequence model

Pathway: lipid IV(A) biosynthesis (glycolipid biosynthesis) in Rhodospirillum rubrum (strain ATCC 11170 / ATH 1.1.1 / DSM 467 / LMG 4362 / NCIMB 8255 / S1).
